iAF1260b: Cysteine Metabolism
Organism: Escherichia coli str. K-12 substr. MG1655
13 reactions and 24 genes.
The model file names no subsystems; reactions are grouped by the subsystem or pathway that their identifiers have in BiGG, VMH, KEGG or MetaCyc, so a group may be only a fragment of its pathway.

1. Alanyl aminopeptidase (cys-gly) (AMPTASECG), EC 3.4.11.2, 3.4.13.18, 3.4.11.23, 3.4.11.1, 3.4.13.-
   Cys Gly + H2O => L-Cysteine + Glycine  (cytosol)
   Genes: pepN [b0932] or pepD [b0237] or pepB [b2523] or pepA [b4260]
   Rhea 28786, 28785; KEGG R00899; MetaNetX MNXR95828

2. Cysteine Desulfhydrase (CYSDS), EC 4.4.1.28, 4.4.1.8, 4.4.1.1
   L-Cysteine + H2O => Hydrogen sulfide + Ammonium + Pyruvate  (cytosol)
   Genes: metC [b3008] or tnaA [b3708]
   Rhea 24932, 24931; KEGG R00782; MetaNetX MNXR96994

3. Cysteine synthase (CYSS), EC 2.5.1.47, 2.5.1.65
   O-Acetyl-L-serine + Hydrogen sulfide => Acetate + L-Cysteine + H+  (cytosol)
   Genes: cysK [b2414] or cysM [b2421]
   Rhea 14829, 14831; KEGG R00897; MetaNetX MNXR97007

4. D-cysteine desulfhydrase (CYSDDS), EC 4.4.1.15
   D-Cysteine + H2O => Hydrogen sulfide + Ammonium + Pyruvate  (cytosol)
   Genes: dcyD [b1919]
   Rhea 11269, 11270; KEGG R01874; MetaNetX MNXR96992

5. L-cysteine sulfinic acid desulfurase (CYSSADS), EC 4.1.1.12, 4.4.1.1
   3-Sulfino-L-alanine + 2 H+ => L-Alanine + Sulfur dioxide  (cytosol)
   Genes: csdA [b2810]
   KEGG R00863; MetaNetX MNXR97008

6. 3-mercaptopyruvate sulfurtransferase (MCPST), EC 2.8.1.2
   Hydrogen cyanide + Mercaptopyruvate => H+ + Pyruvate + Thiocyanate  (cytosol)
   Genes: sseA [b2521]
   Rhea 21741, 21740; KEGG R03106; MetaNetX MNXR138585

7. Sulfate adenyltransferase (SADT2), EC 2.7.7.4
   ATP + GTP + H2O + Sulfate => Adenosine 5'-phosphosulfate + GDP + Phosphate + Diphosphate  (cytosol)
   Genes: cysD [b2752] and cysN [b2751]
   MetaNetX MNXR104241

8. Adenylyl-sulfate kinase (ADSK), EC 2.7.1.25
   Adenosine 5'-phosphosulfate + ATP => ADP + H+ + 3'-Phosphoadenylyl sulfate  (cytosol)
   Genes: cysC [b2750]
   Rhea 24155, 24152; KEGG R00509; MetaNetX MNXR95159

9. Phosphoadenylyl-sulfate reductase (thioredoxin) (PAPSR), EC 1.8.4.8
   3'-Phosphoadenylyl sulfate + Reduced thioredoxin => 2 H+ + Adenosine 3',5'-bisphosphate + Sulfite + Oxidized thioredoxin  (cytosol)
   Genes: (cysH [b2762] and trxA [b3781]) or (cysH [b2762] and trxC [b2582])
   KEGG R02021; MetaNetX MNXR102376

10. 3',5'-bisphosphate nucleotidase (BPNT), EC 3.1.3.7, 3.1.3.97
   H2O + Adenosine 3',5'-bisphosphate => AMP + Phosphate  (cytosol)
   Rhea 10041, 10040; KEGG R00188; MetaNetX MNXR96321

11. Sulfite reductase (NADPH2) (SULR), EC 1.8.1.2
   5 H+ + 3 NADPH + Sulfite => 3 H2O + Hydrogen sulfide + 3 NADP+  (cytosol)
   Genes: cysJ [b2764] and cysI [b2763]
   Rhea 13802, 13803; KEGG R00858; MetaNetX MNXR104650

12. Phosphoadenylyl-sulfate reductase (glutaredoxin) (PAPSR2), EC 1.8.4.8
   Glutaredoxin (reduced) + 3'-Phosphoadenylyl sulfate => Glutaredoxin (oxidized) + 2 H+ + Adenosine 3',5'-bisphosphate + Sulfite  (cytosol)
   Genes: (cysH [b2762] and grxB [b1064]) or (grxD [b1654] and cysH [b2762]) or (grxC [b3610] and cysH [b2762]) or (grxA [b0849] and cysH [b2762])
   MetaNetX MNXR102377

13. Serine O-acetyltransferase (SERAT), EC 2.3.1.30
   Acetyl-CoA + L-Serine <=> O-Acetyl-L-serine + CoA  (cytosol)
   Genes: cysE [b3607]
   Rhea 24560, 24563; KEGG R00586; MetaNetX MNXR104275